microRNA: hsa-miR-6844
Species: Homo sapiens
Database: miRTarBase
Content: experimentally tested microRNA to target interactions; genes are those of the organism named

Weak evidence from HITS-CLIP, PMID 19536157 (13):
CCDC18 LRP6 NPCA1 OAF PDE3A PECR RNF146 SERINC3 SPOPL TAF2 TAL2 THBS2 ZNF585B

Weak evidence from HITS-CLIP, PMID 23313552 (9):
HNRNPA1L2, ANP32B, YAP1, CLN8, TACR3, BTG1, HNRNPA1, EBNA1BP2, NUP210

Weak evidence from HITS-CLIP, PMID 23706177 (1):
CPA4

Weak evidence from HITS-CLIP, PMID 23824327 (29):
SLC35B4, ZNF747, LNPEP, ACAA2, WDR17, GAN, SMU1, PDHB, TNRC6C, TG, NFKBID, ACSM2A, TRAPPC13, PHF13, LINC00598, CAPRIN1, HOOK3, PI4K2A, IKZF2, RNF150, WDR70, HBS1L, CACNA1B, OSTF1, WDR26,
LAMTOR3, IP6K1, LZIC, A1CF

Weak evidence from HITS-CLIP, PMID 24906430 (1):
SPRY4

Weak evidence from HITS-CLIP, PMID 27418678 (2):
PLAAT3, EHD3

Weak evidence from PAR-CLIP, HITS-CLIP, PMID 21572407 (1):
- ITGA8 (integrin subunit alpha 8)

Weak evidence from PAR-CLIP, PMID 20371350 (5):
- IWS1 (interacts with SUPT6H, CTD assembly factor 1)
- QSER1 (glutamine and serine rich 1)
- SLC3A2 (solute carrier family 3 member 2)
- ZNF286A (zinc finger protein 286A)
- ZNF286B (zinc finger protein 286B (pseudogene))

Weak evidence from PAR-CLIP, PMID 21572407 (16):
ALG1, CA8, DUSP8, E2F8, GALNT4, MYORG, PLP1, POC1B-GALNT4, ROBO2, RPS3, SYAP1, TMEM245, UBE2H, YAF2, ZFP91, ZNF805

Weak evidence from PAR-CLIP, PMID 22012620 (8):
- AHSA2P (activator of HSP90 ATPase homolog 2, pseudogene)
- ANKRD50 (ankyrin repeat domain 50)
- ERGIC2 (ERGIC and golgi 2)
- NDNF (neuron derived neurotrophic factor)
- PKIA (cAMP-dependent protein kinase inhibitor alpha)
- PLCL1 (phospholipase C like 1 (inactive))
- TMEM119 (transmembrane protein 119)
- VCAM1 (vascular cell adhesion molecule 1)

Weak evidence from PAR-CLIP, PMID 22100165 (7):
NPY4R CYP4V2 XPO7 FLT1 SYNJ2BP TMEM50A GALNTL6

Weak evidence from PAR-CLIP, PMID 23446348 (11):
DCK PDPK1 DYRK1A NAA15 PRRX1 ZNF83 ZNF781 SLC46A1 MTHFD2 CD59 ZDHHC5

Weak evidence from PAR-CLIP, PMID 23592263 (4):
ATL3, BMAL1, DAZAP2, NFAT5

Weak evidence from PAR-CLIP, PMID 24398324 (1):
NHLRC3

Weak evidence from PAR-CLIP, PMID 26701625 (1):
EREG

Weak evidence from PAR-CLIP, PMID 27292025 (2):
- DSEL (dermatan sulfate epimerase like)
- MEAF6 (MYST/Esa1 associated factor 6)
